6-methylflavone
Mus musculus, Comparative Toxicogenomics Database, MeSH C493089

Effects on cell and tissue processes:
- 6-methylflavone inhibits the reaction [[Cisplatin affects creatinine metabolic process] which results in increased abundance of Creatinine], in Serum (PMID 37057715)
